Enzyme: GTF2F1
Organism: Homo sapiens
Modification: phosphorylation
Protein name: General transcription factor IIF subunit 1

Substrates and sites (the sources may list a subunit or partner of the modifying enzyme):
1. GTF2F1: Ser385 [HPRD, PhosphoSite, RLIMS-P, SIGNOR, phosphoELM; PMID 10428810]; Thr389 [HPRD, PhosphoSite, SIGNOR, phosphoELM; PMID 10428810]
2. RARG: Ser77 [PhosphoSite]; Ser79 [PhosphoSite]